Methotrexate (part 4 of 4)
Rattus norvegicus, Comparative Toxicogenomics Database, MeSH D008727

- pinostrobin inhibits the reaction [Methotrexate results in increased leukocyte migration involved in inflammatory response], in Ovary (PMID 37866152)
- 18alpha-glycyrrhetinic acid inhibits the reaction [Methotrexate results in increased lipid catabolic process], in Liver (PMID 28414158)
- agomelatine inhibits the reaction [[Methotrexate affects lipid catabolic process] which results in increased abundance of Malondialdehyde], in Testis (PMID 31975554)
- Chlorogenic Acid inhibits the reaction [Methotrexate results in increased lipid catabolic process], in Liver (PMID 28479099)
- Liraglutide inhibits the reaction [[Methotrexate results in increased lipid catabolic process] which results in increased abundance of Malondialdehyde], in Liver (PMID 31362085)
- Methotrexate affects lipid catabolic process, in Testis (PMID 31975554)
- Methotrexate affects lipid catabolic process, in Liver (PMID 29069929, 33720507)
- Methotrexate affects lipid catabolic process, in Kidney (PMID 29069929, 29216766)
- Methotrexate affects lipid catabolic process, in Intestines (PMID 34737150)
- [Methotrexate affects lipid catabolic process] which results in increased abundance of Malondialdehyde, in Testis (PMID 31975554)
- [Methotrexate affects lipid catabolic process] which results in increased abundance of Malondialdehyde, in Liver (PMID 29069929, 33720507)
- [Methotrexate affects lipid catabolic process] which results in increased abundance of Malondialdehyde, in Kidney (PMID 29069929, 29216766)
- [Methotrexate affects lipid catabolic process] which results in increased abundance of Malondialdehyde, in Intestines (PMID 34737150)
- Methotrexate results in increased lipid catabolic process, in Intestines (PMID 27377006)
- Methotrexate results in increased lipid catabolic process, in Liver (PMID 28414158, 28479099, 31362085)
- [Methotrexate results in increased lipid catabolic process] which results in increased abundance of Malondialdehyde, in Liver (PMID 31362085)
- Perindopril inhibits the reaction [[Methotrexate affects lipid catabolic process] which results in increased abundance of Malondialdehyde], in Intestines (PMID 34737150)
- sinapinic acid inhibits the reaction [[Methotrexate affects lipid catabolic process] which results in increased abundance of Malondialdehyde], in Liver (PMID 33720507)
- vanillin inhibits the reaction [[Methotrexate affects lipid catabolic process] which results in increased abundance of Malondialdehyde], in Kidney (PMID 29216766)
- [Aspartame co-treated with Methotrexate] results in increased lipid oxidation, in Neocortex (PMID 25009784)
- [Aspartame co-treated with Methotrexate] results in increased lipid oxidation, in Cerebellum (PMID 25009784)
- [Aspartame co-treated with Methotrexate] results in increased lipid oxidation, in Mesencephalon (PMID 25009784)
- [Aspartame co-treated with Methotrexate] results in increased lipid oxidation, in Pons (PMID 25009784)
- [Aspartame co-treated with Methotrexate] results in increased lipid oxidation, in Hippocampus (PMID 25009784)
- [Aspartame co-treated with Methotrexate] results in increased lipid oxidation, in Hypothalamus (PMID 25009784)
- bisphenol A diglycidyl ether inhibits the reaction [eicosapentaenoic acid ethyl ester inhibits the reaction [[Methotrexate results in increased lipid oxidation] which results in increased abundance of Malondialdehyde]], in Testis (PMID 37450014)
- bisphenol A diglycidyl ether inhibits the reaction [mangiferin inhibits the reaction [[Methotrexate results in increased lipid oxidation] which results in increased abundance of Malondialdehyde]], in Kidney (PMID 36249937)
- Buspirone inhibits the reaction [[Methotrexate results in increased lipid oxidation] which results in increased abundance of Malondialdehyde], in Hippocampus (PMID 37341015)
- coenzyme Q10 inhibits the reaction [[Methotrexate results in increased lipid oxidation] which results in increased abundance of Malondialdehyde], in Ovary (PMID 33745333)
- coenzyme Q10 inhibits the reaction [[Methotrexate results in increased lipid oxidation] which results in increased abundance of Malondialdehyde], in Uterus (PMID 33745333)
- eicosapentaenoic acid ethyl ester inhibits the reaction [[Methotrexate results in increased lipid oxidation] which results in increased abundance of Malondialdehyde], in Testis (PMID 37450014)
- mangiferin inhibits the reaction [[Methotrexate results in increased lipid oxidation] which results in increased abundance of Malondialdehyde], in Kidney (PMID 36249937)
- Methotrexate inhibits the reaction [Freund's Adjuvant results in increased lipid oxidation], in Hindlimb, Foot (PMID 32061742)
- Methotrexate inhibits the reaction [[Freund's Adjuvant results in increased lipid oxidation] which results in increased abundance of Malondialdehyde], in Hindlimb, Foot (PMID 32061742)
- Methotrexate results in increased lipid oxidation, in Ileum (PMID 26517535)
- Methotrexate results in increased lipid oxidation, in Hippocampus (PMID 37341015)
- Methotrexate results in increased lipid oxidation, in Kidney (PMID 36249937)
- Methotrexate results in increased lipid oxidation, in Ovary (PMID 33745333)
- Methotrexate results in increased lipid oxidation, in Uterus (PMID 33745333)
- Methotrexate results in increased lipid oxidation, in Testis (PMID 37450014, 39043351)
- [Methotrexate results in increased lipid oxidation] which results in increased abundance of Malondialdehyde, in Ileum (PMID 26517535)
- [Methotrexate results in increased lipid oxidation] which results in increased abundance of Malondialdehyde, in Hippocampus (PMID 37341015)
- [Methotrexate results in increased lipid oxidation] which results in increased abundance of Malondialdehyde, in Kidney (PMID 36249937)
- [Methotrexate results in increased lipid oxidation] which results in increased abundance of Malondialdehyde, in Ovary (PMID 33745333)
- [Methotrexate results in increased lipid oxidation] which results in increased abundance of Malondialdehyde, in Uterus (PMID 33745333)
- [Methotrexate results in increased lipid oxidation] which results in increased abundance of Malondialdehyde, in Testis (PMID 37450014, 39043351)
- Sitagliptin Phosphate inhibits the reaction [[Methotrexate results in increased lipid oxidation] which results in increased abundance of Malondialdehyde], in Testis (PMID 39043351)
- Methotrexate results in increased macrophage migration, in Lung (PMID 36482745)
- ramelteon inhibits the reaction [Methotrexate results in increased macrophage migration], in Lung (PMID 36482745)
- [Aspartame co-treated with Methotrexate] results in increased methanol biosynthetic process, in Blood (PMID 25009784)
- Methotrexate results in decreased micturition, in Urine (PMID 31039415)
- [Methotrexate results in decreased micturition] which results in decreased regulation of urine volume, in Urine (PMID 31039415)
- Liraglutide inhibits the reaction [Methotrexate results in increased necrotic cell death], in Liver (PMID 31362085)
- Methotrexate results in increased necrotic cell death, in Liver (PMID 31362085)
- Methotrexate results in increased necrotic cell death, in Kidney Tubules (PMID 29216766)
- vanillin inhibits the reaction [Methotrexate results in increased necrotic cell death], in Kidney Tubules (PMID 29216766)
- chrysin inhibits the reaction [Methotrexate results in increased negative regulation of cell division], in Dentate Gyrus (PMID 35779630)
- Methotrexate results in increased negative regulation of cell division, in Dentate Gyrus (PMID 35779630)
- chrysin inhibits the reaction [Methotrexate results in increased negative regulation of cell population proliferation], in Dentate Gyrus (PMID 35779630)
- Methotrexate results in increased negative regulation of cell population proliferation, in Neuroglia, Cell Line, Tumor (PMID 30502384)
- Methotrexate results in increased negative regulation of cell population proliferation, in Dentate Gyrus (PMID 35779630)
- Methotrexate inhibits the reaction [Freund's Adjuvant results in increased negative regulation of multicellular organism growth], in Body Regions (PMID 32061742)
- Methotrexate inhibits the reaction [Freund's Adjuvant results in increased negative regulation of superoxide dismutase activity], in Hindlimb, Foot (PMID 32061742)
- 18alpha-glycyrrhetinic acid inhibits the reaction [Methotrexate results in increased nitric oxide biosynthetic process], in Liver (PMID 28414158)
- Methotrexate results in increased nitric oxide biosynthetic process, in Liver (PMID 28414158)
- bisphenol A diglycidyl ether inhibits the reaction [mangiferin inhibits the reaction [[Methotrexate affects nitric oxide metabolic process] which results in increased abundance of Nitric Oxide]], in Serum (PMID 36249937)
- mangiferin inhibits the reaction [[Methotrexate affects nitric oxide metabolic process] which results in increased abundance of Nitric Oxide], in Serum (PMID 36249937)
- Methotrexate affects nitric oxide metabolic process, in Liver (PMID 33720507)
- Methotrexate affects nitric oxide metabolic process, in Serum (PMID 36249937)
- [Methotrexate affects nitric oxide metabolic process] which results in increased abundance of Nitric Oxide, in Liver (PMID 33720507)
- [Methotrexate affects nitric oxide metabolic process] which results in increased abundance of Nitric Oxide, in Serum (PMID 36249937)
- sinapinic acid inhibits the reaction [[Methotrexate affects nitric oxide metabolic process] which results in increased abundance of Nitric Oxide], in Liver (PMID 33720507)
- Methotrexate affects nucleobase metabolic process, in Liver (PMID 25145655)
- Methotrexate affects nucleoside metabolic process, in Liver (PMID 25145655)
- Methotrexate results in increased ovarian follicle atresia, in Ovary (PMID 37866152)
- pinostrobin inhibits the reaction [Methotrexate results in increased ovarian follicle atresia], in Ovary (PMID 37866152)
- coenzyme Q10 inhibits the reaction [Methotrexate results in decreased ovarian follicle development], in Ovary (PMID 33745333)
- Methotrexate results in decreased ovarian follicle development, in Ovary (PMID 33745333)
- Melatonin inhibits the reaction [Methotrexate results in increased peptidyl-arginine methylation, to asymmetrical-dimethyl arginine], in Liver (PMID 36890697)
- Methotrexate results in increased peptidyl-arginine methylation, to asymmetrical-dimethyl arginine, in Liver (PMID 36890697)
- Leucovorin inhibits the reaction [Methotrexate results in increased positive regulation of adipose tissue development], in Bone Marrow (PMID 25187349)
- Methotrexate results in increased positive regulation of adipose tissue development, in Bone Marrow (PMID 25187349)
- DHFR protein inhibits the reaction [Methotrexate results in increased positive regulation of apoptotic process], in Neuroglia, Cell Line, Tumor (PMID 30502384)
- Folic Acid inhibits the reaction [Methotrexate results in increased positive regulation of apoptotic process], in Neuroglia, Cell Line, Tumor (PMID 30502384)
- Methotrexate results in increased positive regulation of apoptotic process, in Enterocytes, Ileum (PMID 18803016)
- Methotrexate results in increased positive regulation of apoptotic process, in Enterocytes, Jejunum (PMID 18803016)
- Methotrexate results in increased positive regulation of apoptotic process, in Neuroglia, Cell Line, Tumor (PMID 30502384)
- TGFA protein inhibits the reaction [Methotrexate results in increased positive regulation of apoptotic process], in Enterocytes, Ileum (PMID 18803016)
- TGFA protein inhibits the reaction [Methotrexate results in increased positive regulation of apoptotic process], in Enterocytes, Jejunum (PMID 18803016)
- Methotrexate inhibits the reaction [Freund's Adjuvant results in increased positive regulation of cell death], in Liver, Hepatocytes (PMID 30025850)
- Methotrexate inhibits the reaction [Freund's Adjuvant results in increased positive regulation of cellular extravasation], in Hindlimb, Foot, Subcutaneous Tissue, Leukocytes (PMID 30025850)
- Methotrexate inhibits the reaction [Freund's Adjuvant results in increased positive regulation of cellular extravasation], in Liver (PMID 30025850)
- [Aspartame co-treated with Methotrexate] results in increased positive regulation of glutathione peroxidase activity, in Neocortex (PMID 25009784)
- [Aspartame co-treated with Methotrexate] results in increased positive regulation of glutathione peroxidase activity, in Cerebellum (PMID 25009784)
- [Aspartame co-treated with Methotrexate] results in increased positive regulation of glutathione peroxidase activity, in Mesencephalon (PMID 25009784)
- [Aspartame co-treated with Methotrexate] results in increased positive regulation of glutathione peroxidase activity, in Pons (PMID 25009784)
- [Aspartame co-treated with Methotrexate] results in increased positive regulation of glutathione peroxidase activity, in Hippocampus (PMID 25009784)
- [Aspartame co-treated with Methotrexate] results in increased positive regulation of glutathione peroxidase activity, in Hypothalamus (PMID 25009784)
- Methotrexate results in decreased positive regulation of glutathione peroxidase activity, in Ileum (PMID 26517535)
- Methotrexate inhibits the reaction [Freund's Adjuvant results in increased positive regulation of neutrophil chemotaxis], in Hindlimb, Foot (PMID 32061742)
- Methotrexate inhibits the reaction [Freund's Adjuvant results in increased positive regulation of nitric oxide biosynthetic process], in Hindlimb, Foot (PMID 32061742)
- Methotrexate inhibits the reaction [[Freund's Adjuvant results in increased positive regulation of nitric oxide biosynthetic process] which results in increased abundance of Nitrogen Oxides], in Hindlimb, Foot (PMID 32061742)
- Methotrexate results in increased positive regulation of protein import into nucleus, in Intestine, Small, Intestinal Mucosa (PMID 29935243)
- [Methotrexate results in increased positive regulation of protein import into nucleus] which affects the localization of RELA protein, in Intestine, Small, Intestinal Mucosa (PMID 29935243)
- pimagedine inhibits the reaction [Methotrexate results in increased positive regulation of protein import into nucleus], in Intestine, Small, Intestinal Mucosa (PMID 29935243)
- pimagedine inhibits the reaction [[Methotrexate results in increased positive regulation of protein import into nucleus] which affects the localization of RELA protein], in Intestine, Small, Intestinal Mucosa (PMID 29935243)
- [Aspartame co-treated with Methotrexate] results in increased positive regulation of superoxide dismutase activity, in Neocortex (PMID 25009784)
- [Aspartame co-treated with Methotrexate] results in increased positive regulation of superoxide dismutase activity, in Cerebellum (PMID 25009784)
- [Aspartame co-treated with Methotrexate] results in increased positive regulation of superoxide dismutase activity, in Mesencephalon (PMID 25009784)
- [Aspartame co-treated with Methotrexate] results in increased positive regulation of superoxide dismutase activity, in Pons (PMID 25009784)
- [Aspartame co-treated with Methotrexate] results in increased positive regulation of superoxide dismutase activity, in Hippocampus (PMID 25009784)
- [Aspartame co-treated with Methotrexate] results in increased positive regulation of superoxide dismutase activity, in Hypothalamus (PMID 25009784)
- Methotrexate affects progesterone metabolic process, in Serum (PMID 37866152)
- [Methotrexate affects progesterone metabolic process] which results in decreased abundance of Progesterone, in Serum (PMID 37866152)
- pinostrobin inhibits the reaction [[Methotrexate affects progesterone metabolic process] which results in decreased abundance of Progesterone], in Serum (PMID 37866152)
- Methotrexate affects protein modification process, in Intestine, Small, Mucous Membrane (PMID 27038877)
- [Aspartame co-treated with Methotrexate] results in increased protein oxidation, in Neocortex (PMID 25009784)
- [Aspartame co-treated with Methotrexate] results in increased protein oxidation, in Cerebellum (PMID 25009784)
- [Aspartame co-treated with Methotrexate] results in increased protein oxidation, in Mesencephalon (PMID 25009784)
- [Aspartame co-treated with Methotrexate] results in increased protein oxidation, in Pons (PMID 25009784)
- [Aspartame co-treated with Methotrexate] results in increased protein oxidation, in Hippocampus (PMID 25009784)
- [Aspartame co-treated with Methotrexate] results in increased protein oxidation, in Hypothalamus (PMID 25009784)
- Methotrexate results in increased protein oxidation, in Kidney (PMID 29069929)
- Methotrexate results in increased protein oxidation, in Liver (PMID 29069929)
- Methotrexate results in decreased regulation of urine volume, in Urine (PMID 31039415)
- Methotrexate affects renal sodium excretion, in Plasma (PMID 31039415)
- Methotrexate affects serotonin metabolic process, in Cerebral Cortex (PMID 37927177)
- Methotrexate affects serotonin metabolic process, in Hippocampus (PMID 37927177)
- Methotrexate affects serotonin metabolic process, in Cerebellum (PMID 37927177)
- [Methotrexate affects serotonin metabolic process] which results in decreased abundance of Serotonin, in Cerebral Cortex (PMID 37927177)
- [Methotrexate affects serotonin metabolic process] which results in decreased abundance of Serotonin, in Hippocampus (PMID 37927177)
- [Methotrexate affects serotonin metabolic process] which results in decreased abundance of Serotonin, in Cerebellum (PMID 37927177)
- [Methotrexate co-treated with Cannabidiol] affects serotonin metabolic process, in Cerebral Cortex (PMID 37927177)
- [Methotrexate co-treated with Cannabidiol] affects serotonin metabolic process, in Hippocampus (PMID 37927177)
- [Methotrexate co-treated with Cannabidiol] affects serotonin metabolic process, in Cerebellum (PMID 37927177)
- [[Methotrexate co-treated with Cannabidiol] affects serotonin metabolic process] which results in increased abundance of Serotonin, in Cerebral Cortex (PMID 37927177)
- [[Methotrexate co-treated with Cannabidiol] affects serotonin metabolic process] which results in increased abundance of Serotonin, in Hippocampus (PMID 37927177)
- [[Methotrexate co-treated with Cannabidiol] affects serotonin metabolic process] which results in increased abundance of Serotonin, in Cerebellum (PMID 37927177)
- agomelatine inhibits the reaction [Methotrexate results in decreased spermatogenesis], in Seminiferous Tubules (PMID 31975554)
- Methotrexate results in decreased spermatogenesis, in Seminiferous Tubules (PMID 31975554)
- Methotrexate results in decreased spermatogenesis, in Testis (PMID 32666843)
- Methotrexate results in decreased spermatogenesis, in Testis, Spermatogonia (PMID 39043351)
- Nicorandil inhibits the reaction [Methotrexate results in decreased spermatogenesis], in Testis (PMID 32666843)
- Sitagliptin Phosphate inhibits the reaction [Methotrexate results in decreased spermatogenesis], in Testis, Spermatogonia (PMID 39043351)
- 18alpha-glycyrrhetinic acid inhibits the reaction [Methotrexate results in decreased superoxide dismutase activity], in Liver (PMID 28414158)
- 5,7,3',4'-tetramethylluteolin inhibits the reaction [Methotrexate results in decreased superoxide dismutase activity], in Liver (PMID 33530773)
- 5,7,3',4'-tetramethylluteolin inhibits the reaction [Methotrexate results in decreased superoxide dismutase activity], in Kidney (PMID 33530773)
- agomelatine inhibits the reaction [Methotrexate results in decreased superoxide dismutase activity], in Testis (PMID 31975554)
- Buspirone inhibits the reaction [Methotrexate results in decreased superoxide dismutase activity], in Hippocampus (PMID 37341015)
- Chlorogenic Acid inhibits the reaction [Methotrexate results in decreased superoxide dismutase activity], in Liver (PMID 28479099)
- Liraglutide inhibits the reaction [Methotrexate results in decreased superoxide dismutase activity], in Liver (PMID 31362085)
- Methotrexate results in decreased superoxide dismutase activity, in Liver (PMID 28414158, 28479099, 31362085)
- Methotrexate results in decreased superoxide dismutase activity, in Testis (PMID 31975554, 39043351)
- Methotrexate results in decreased superoxide dismutase activity, in Intestines (PMID 34737150)
- Methotrexate results in decreased superoxide dismutase activity, in Hippocampus (PMID 37341015)
- Methotrexate results in decreased superoxide dismutase activity, in Ovary (PMID 37866152)
- Methotrexate results in decreased superoxide dismutase activity, in Kidney (PMID 33530773)
- Perindopril inhibits the reaction [Methotrexate results in decreased superoxide dismutase activity], in Intestines (PMID 34737150)
- pinostrobin inhibits the reaction [Methotrexate results in decreased superoxide dismutase activity], in Ovary (PMID 37866152)
- procyanidin B2 inhibits the reaction [Methotrexate results in decreased superoxide dismutase activity], in Liver (PMID 39988050)
- Quercetin inhibits the reaction [Methotrexate results in decreased superoxide dismutase activity], in Liver (PMID 39988050)
- Sitagliptin Phosphate inhibits the reaction [Methotrexate results in decreased superoxide dismutase activity], in Testis (PMID 39043351)
- bisphenol A diglycidyl ether inhibits the reaction [eicosapentaenoic acid ethyl ester inhibits the reaction [[Methotrexate affects testosterone biosynthetic process] which results in decreased abundance of Testosterone]], in Serum (PMID 37450014)
- eicosapentaenoic acid ethyl ester inhibits the reaction [[Methotrexate affects testosterone biosynthetic process] which results in decreased abundance of Testosterone], in Serum (PMID 37450014)
- Methotrexate affects testosterone biosynthetic process, in Serum (PMID 32666843, 34340576, 37450014)
- [Methotrexate affects testosterone biosynthetic process] which results in decreased abundance of Testosterone, in Serum (PMID 32666843, 34340576, 37450014)
- [Methotrexate co-treated with agomelatine] affects testosterone biosynthetic process, in Serum (PMID 31975554)
- [[Methotrexate co-treated with agomelatine] affects testosterone biosynthetic process] which results in increased abundance of Testosterone, in Serum (PMID 31975554)
- Nicorandil inhibits the reaction [[Methotrexate affects testosterone biosynthetic process] which results in decreased abundance of Testosterone], in Serum (PMID 32666843)
- pyrrolidine dithiocarbamic acid inhibits the reaction [[Methotrexate affects testosterone biosynthetic process] which results in decreased abundance of Testosterone], in Serum (PMID 34340576)
- 5,7,3',4'-tetramethylluteolin inhibits the reaction [[Methotrexate affects urea metabolic process] which results in increased abundance of Urea], in Serum (PMID 33530773)
- Carnitine inhibits the reaction [[Methotrexate affects urea metabolic process] which results in increased abundance of Urea], in Serum (PMID 37312617)
- Methotrexate affects urea metabolic process, in Serum (PMID 33530773, 37312617)
- [Methotrexate affects urea metabolic process] which results in increased abundance of Urea, in Serum (PMID 33530773, 37312617)
- 5,7,3',4'-tetramethylluteolin inhibits the reaction [Methotrexate results in increased vacuole organization], in Liver (PMID 33530773)
- Methotrexate results in increased vacuole organization, in Hepatocytes (PMID 33530773)
- [Probenecid affects xenobiotic transmembrane transport] which results in decreased uptake of Methotrexate, in Kidney (PMID 35019195)
- [tranilast affects xenobiotic transmembrane transport] which results in decreased uptake of Methotrexate, in Kidney (PMID 35019195)
